Organism: Homo sapiens
Source: CellChatDB complex, pathway

Members (6):
- IL17A, IL17B, IL17C, IL17F, IL17RB, IL25

Category: IL17